deacetoxycephalosporin-C hydroxylase
Rhea reaction RHEA:16805

Enzyme classification: EC 1.14.11.26, deacetoxycephalosporin-C hydroxylase
Equation: deacetoxycephalosporin C + 2-oxoglutarate + O2 = deacetylcephalosporin C + succinate + CO2
Left side:
- deacetoxycephalosporin C [deacetoxycephalosporin C(1−)]: CHEBI:58415; formula C14H18N3O6S, charge -1; SMILES CC1=C(C(=O)[O-])N2C(=O)[C@@H](NC(=O)CCC[C@@H]([NH3+])C(=O)[O-])[C@H]2SC1
- 2-oxoglutarate [2-oxoglutarate(2−)]: CHEBI:16810; formula C5H4O5, charge -2; SMILES O=C([O-])CCC(=O)C(=O)[O-]
- O2 [dioxygen]: CHEBI:15379; formula O2, charge 0; SMILES O=O
Right side:
- deacetylcephalosporin C [deacetylcephalosporin C(1−)]: CHEBI:58366; formula C14H18N3O7S, charge -1; SMILES [NH3+][C@H](CCCC(=O)N[C@@H]1C(=O)N2C(C(=O)[O-])=C(CO)CS[C@H]12)C(=O)[O-]
- succinate [succinate(2−)]: CHEBI:30031; formula C4H4O4, charge -2; SMILES O=C([O-])CCC(=O)[O-]
- CO2 [carbon dioxide]: CHEBI:16526; formula CO2, charge 0; SMILES O=C=O
Reaction SMILES (left to right): [H][C@]12SCC(C)=C(C(=O)[O-])N1C(=O)[C@H]2NC(=O)CCC[C@@H]([NH3+])C(=O)[O-].O=C([O-])CCC(=O)C(=O)[O-].O=O>>[H][C@]12SCC(CO)=C(C(=O)[O-])N1C(=O)[C@H]2NC(=O)CCC[C@@H]([NH3+])C(=O)[O-].O=C([O-])CCC(=O)[O-].O=C=O
Status: approved, chemically balanced.
Gene Ontology function: GO:0045442 deacetoxycephalosporin-C hydroxylase activity
Cross-references: MetaCyc 1.14.11.26-RXN; KEGG R05229

Enzymes curated in Swiss-Prot (3 proteins, 3 organisms):
- Amycolatopsis lactamdurans (Nocardia lactamdurans): cefF, Deacetoxycephalosporin C hydroxylase (P42219)
- Hapsidospora chrysogena (Acremonium chrysogenum): CEFEF, Cephalosporin biosynthesis expandase/hydroxylase (P11935)
- Streptomyces clavuligerus: cefF, Deacetoxycephalosporin C hydroxylase (P42220)

Literature: PMID:15869968, PMID:8703431, PMID:8865604, PMID:7847890, PMID:2002049, PMID:14734549
